Chlorpyrifos
Mytilus galloprovincialis, Comparative Toxicogenomics Database, MeSH D004390

Chlorpyrifos affects the expression of mRNA:
- CCN2, CHIT1, FIBCD1, GM2A, GNBP2, MAMDC2 (PMID 21496282)

Interactions in context:
- [nickel chloride co-treated with Chlorpyrifos] affects the expression of CASP7 mRNA (PMID 21496282)
- [nickel chloride co-treated with Chlorpyrifos] affects the expression of CCN1 mRNA (PMID 21496282)
- [nickel chloride co-treated with Chlorpyrifos] affects the expression of CHD5 mRNA (PMID 21496282)
- [nickel chloride co-treated with Chlorpyrifos] affects the expression of CHIT1 mRNA (PMID 21496282)
- [nickel chloride co-treated with Chlorpyrifos] affects the expression of CSDE1 mRNA (PMID 21496282)
- [nickel chloride co-treated with Chlorpyrifos] affects the expression of CUEDC1 mRNA (PMID 21496282)
- [nickel chloride co-treated with Chlorpyrifos] affects the expression of EMILIN2 mRNA (PMID 21496282)
- [nickel chloride co-treated with Chlorpyrifos] affects the expression of EXOSC2 mRNA (PMID 21496282)
- [nickel chloride co-treated with Chlorpyrifos] affects the expression of GM2A mRNA (PMID 21496282)
- [nickel chloride co-treated with Chlorpyrifos] affects the expression of GTF3C1 mRNA (PMID 21496282)
- [nickel chloride co-treated with Chlorpyrifos] affects the expression of ITGAD mRNA (PMID 21496282)
- [nickel chloride co-treated with Chlorpyrifos] affects the expression of MGL2 mRNA (PMID 21496282)
- [nickel chloride co-treated with Chlorpyrifos] affects the expression of MYC mRNA (PMID 21496282)
- [nickel chloride co-treated with Chlorpyrifos] affects the expression of PLA2G12A mRNA (PMID 21496282)
- [nickel chloride co-treated with Chlorpyrifos] affects the expression of RPL37 mRNA (PMID 21496282)
- [nickel chloride co-treated with Chlorpyrifos] affects the expression of RPL9 mRNA (PMID 21496282)
- [nickel chloride co-treated with Chlorpyrifos] affects the expression of RPN2 mRNA (PMID 21496282)
- [nickel chloride co-treated with Chlorpyrifos] affects the expression of RPS25 mRNA (PMID 21496282)
- [nickel chloride co-treated with Chlorpyrifos] affects the expression of SIAE mRNA (PMID 21496282)
